Organism: Nitrobacter hamburgensis (strain DSM 10229 / NCIMB 13809 / X14)

Sub-pathway: L-threonine from L-aspartate
Step 4 of 5: Homoserine kinase, gene thrB (Nham_3744), UniProt Q1QH29, EC 2.7.1.39
  L-homoserine + ATP = O-phospho-L-homoserine + ADP + H(+) [RHEA:13985]
  Evidence for the pathway: by sequence model

Pathway: L-threonine biosynthesis (amino-acid biosynthesis) in Nitrobacter hamburgensis (strain DSM 10229 / NCIMB 13809 / X14).
